tRNA-Containing-N2-Methylgua-26-Gua27 (cpd28558) in ModelSEED biochemistry

formula C21H24N10O18P3R2, charge -3; SMILES *OP(=O)([O-])OC[C@H]1O[C@@H](n2cnc3c(=O)[nH]c(NC)nc32)[C@H](O)[C@@H]1OP(=O)([O-])OC[C@H]1O[C@@H](n2cnc3c(=O)[nH]c(N)nc32)[C@H](O)[C@@H]1OP(=O)([O-])O*

Synonyms: an N2-methylguanine26/guanine27 in tRNA

MetaCyc tRNA-Containing-N2-Methylgua-26-Gua27

Formed in:
- S-Adenosyl-L-methionine + Guanine26-Guanine27-in-tRNAs <=> S-Adenosyl-homocysteine + H+ + tRNA-Containing-N2-Methylgua-26-Gua27 (rxn22836, EC 2.1.1.215)
Consumed in:
- S-Adenosyl-L-methionine + tRNA-Containing-N2-Methylgua-26-Gua27 <=> S-Adenosyl-homocysteine + H+ + tRNA-Containing-N2-Dimethylgua-26-Gua27 (rxn22837, EC 2.1.1.215)